# PRKG2
Organism: Homo sapiens

Complexes listed under this subunit:
PRKG2 x2 [PDB; PDB:5c8w, PDB:5c6c]